# 2,3-bisphosphoglycerate-dependent phosphoglycerate mutase 1 (gene GPMA1, UniProt Q8A8R2, HMDBP13233); also called BPG-dependent PGAM 1, PGAM 1, Phosphoglyceromutase 1, dPGM 1

Organism: Bacteroides thetaiotaomicron VPI-5482
EC: 5.4.2.11
Specific function: Catalyzes the interconversion of 2-phosphoglycerate and 3-phosphoglycerate.
Domains: PGAM (PF00300)

## Pathways
Biosynthesis of amino acids (map01230); Biosynthesis of secondary metabolites (map01110); Carbon metabolism (map01200); Glycine, serine and threonine metabolism (map00260); glycolysis; Glycolysis / Gluconeogenesis (map00010); Methane metabolism (map00680); Microbial metabolism in diverse environments (map01120)

## Gene Ontology
Biological process: glycolysis; gluconeogenesis
Molecular function: 2,3-bisphosphoglycerate-dependent phosphoglycerate mutase activity

## References
PMID 12663928